EC 3.4.11.22: aminopeptidase I (BRENDA) (part 2 of 3)
Reaction: Release of an N-terminal amino acid, preferably a neutral or hydrophobic one, from a polypeptide. Aminoacyl-arylamides are poor substrates

Desmarais, W.T.; Bienvenue, D.L.; Bzymek, K.P.; Holz, R.C.; Petsko, G.A.; Ringe, D. The 1.20 A resolution crystal structure of the aminopeptidase from Aeromonas proteolytica complexed with tris: a tale of buffer inhibition (2002), Structure, 10, 1063-1072.
Organisms: Vibrio proteolyticus
Reaction and mechanism: Release of an N-terminal amino acid, preferably a neutral or hydrophobic one, from a polypeptide. Aminoacyl-arylamides are poor substrates (active site structure, reaction mechanism)
Metals and ions: Zn2+ (bound in the active site, binding structure, bridged bimetallic enzyme)
Inhibitors (-): Tris (chelated to active site Zn2+)
Source tissue: commercial preparation
Crystal structure: 16 mg/ml enzyme complexed with inhibitory Tris, in 10 mM Tris, pH 8.0, 10 mM KSCN, 0.4 NaCl, vapour diffusion method, with precipitant solution containing 100 mM Tris, pH 8.0, 100 mM KSCN, 4.5 M NaCl, 48 h, X-ray diffraction structure determination and analysis at 1.2 A resolution
Names used: AAP; Aeromonas proteolytica aminopeptidase; see also EC 3.4.11.10

Huston, A.L.; Methe, B.; Deming, J.W. Purification, characterization, and sequencing of an extracellular cold-active aminopeptidase produced by marine psychrophile Colwellia psychrerythraea strain 34H (2004), Appl. Environ. Microbiol., 70, 3321-3328.
Organisms: Colwellia psychrerythraea
Protein: marine psychrophile, strain 34H
Substrates and products: azocasein + H2O -> protein fragments of azocasein of MW 71 kDa, 83 kDa, and 22 kDa; L-Ala-7-amido-4-methylcoumarin + H2O -> L-Ala + 7-amino-4-methylcoumarin (best substrate); L-Ala-Ala-Pro-Leu-4-nitroanilide + H2O -> L-Ala-Ala-Pro-Leu + 4-nitroaniline; L-Arg-7-amido-4-methylcoumarin + H2O -> L-Arg + 7-amino-4-methylcoumarin (high activity); L-Leu-7-amido-4-methylcoumarin + H2O -> L-Leu + 7-amino-4-methylcoumarin; substrate specificity, no activity with L-Pro-7-amido-4-methylcoumarin and L-Asp-7-amido-4-methylcoumarin, L-Ser-7-amido-4-methylcoumarin is a poor substrate, overview
Metals and ions: Mg2+ (22% activation at 10); NaCl (absolutely required for activity)
Activators (+): the enzyme is cold-active
Inhibitors (-): Ca2+ (16% inhibition at 1 mM, 24% inhibition at 10 mM); DTT (25% inhibition at 1 mM, complete inhibition at 10 mM); EDTA (complete inhibition at 1-10 mM); Mn2+ (complete inhibition at 10 mM); Zn2+ (complete inhibition at 0.1-10 mM)
KM: 0.043 mM for L-Ala-Ala-Pro-Leu-4-nitroanilide (pH 7.2, -1°C); 0.058 mM for L-Ala-Ala-Pro-Leu-4-nitroanilide (pH 7.2, 9°C); 0.072 mM for L-Ala-Ala-Pro-Leu-4-nitroanilide (pH 7.2, 19°C)
kcat: 0.043 s-1 for L-Ala-Ala-Pro-Leu-4-nitroanilide (pH 7.2, -1°C); 0.13 s-1 for L-Ala-Ala-Pro-Leu-4-nitroanilide (pH 7.2, 9°C); 0.36 s-1 for L-Ala-Ala-Pro-Leu-4-nitroanilide (pH 7.2, 19°C)
Localisation: extracellular
Subunits: monomer (1 * 71000, SDS-PAGE)
Molecular weight: 71000 Da (gel filtration)
pH optimum: 7.2 (assay at)
Temperature optimum: the enzyme is cold-active; 20 °C (assay at)
Thermal stability: 30 °C (half-life is 67 min); 40 °C (half-life is 38 min); 45 °C (half-life is 10 min); 50 °C (half-life is 5 min)
Cloning: DNA and amino acid sequence determination and analysis, phylogenetic analysis
Purification: native enzyme 460fold to homogeneity by ion exchange and hydroxy apatite chromatography, and ion exchange chromatography
Names used: ColAP; cold-active aminopeptidase; LAPase; the enzyme belongs to the M1 peptidase family

Nishiwaki, T.; Hayashi, K. Purification and characterization of an aminopeptidase from the edible basidiomycete Grifola frondosa (2001), Biosci. Biotechnol. Biochem., 65, 424-427.
Organisms: Grifola frondosa
Substrates and products: L-Leu-4-nitroanilide + H2O -> L-Leu + 4-nitroaniline (best substrate); L-Phe-4-nitroanilide + H2O -> L-Phe + 4-nitroaniline; L-Val-4-nitroanilide + H2O -> L-Val + 4-nitroaniline (low activity); the enzyme prefers peptide substrates with an N-terminal hydrophobic amino acid residue
Metals and ions: the enzyme is no metallopeptidase
Inhibitors (-): 1,10-phenanthroline (inactivation); bestatin (strong inhibition); Co2+ (66% inhibition at 0.03 mM); Cu2+ (32% inhibition at 0.03 mM); EDTA (inactivation); Mg2+ (complete inhibition at 0.03 mM); Mn2+ (94% inhibition at 0.03 mM); no inhibition by DFP; Zn2+ (42% inhibition at 0.03 mM)
KM: 0.09 mM for L-Val-4-nitroanilide (pH 8.5, 65°C); 0.31 mM for L-Phe-4-nitroanilide (pH 8.5, 65°C); 0.35 mM for L-Leu-4-nitroanilide (pH 8.5, 65°C)
kcat: 0.02 s-1 for L-Val-4-nitroanilide (pH 8.5, 65°C); 0.95 s-1 for L-Phe-4-nitroanilide (pH 8.5, 65°C); 1.43 s-1 for L-Leu-4-nitroanilide (pH 8.5, 65°C)
Specific activity: 8.55 µmol/min/mg (purified enzyme)
Subunits: monomer (1 * 30000, SDS-PAGE)
Molecular weight: 27000 Da (gel filtration); 30000 Da (1 * 30000, SDS-PAGE)
pH optimum: 8.5
Temperature optimum: 65 °C
pH stability: 6-10.5 (60 min, purified enzyme, stable)
Thermal stability: 55 °C (60 min, purified enzyme, stable)
Purification: native enzyme 178fold to homogeneity by ammonium sulfate fractionation, hydrophobic interaction chromatography, gel filtration, and ion exchange chromatography
Application: nutrition (the enzyme is useful to reduce bitterness of food products by hydrolysis of peptides with hydrophobic amino acids causing the bitter taste)
Names used: Aminopeptidase

Caprioglio, D.R. Yeast aminopeptidases Ape2, Aap1' and Yin7 (2004), Handbook of Proteolytic Enzymes (Barrett, J. ; Rawlings, N. D. ; Woessner, J. F. , eds), 1, 316-318.
Organisms: Saccharomyces cerevisiae
Natural substrates and products: the glycosylated Ape2 aminopeptidase might be responsible for uptake of hydrophobic peptides, especially of leucine N-terminal peptides
Substrates and products: L-Leu-2-naphthylamide + H2O -> L-Leu + 2-naphthylamine (preferred substrate); L-Leu-4-nitroanilide + H2O -> L-Leu + 4-nitroaniline (preferred substrate); L-Lys-2-naphthylamide + H2O -> L-Lys + 2-naphthylamine (low activity); L-Lys-4-nitroanilide + H2O -> L-Lys + 4-nitroaniline (low activity); the enzyme cleaves internal peptide binds in di- and tripeptides with preference for hydrophobic N-terminal amino acids
Metals and ions: Co2+ (activates)
Inhibitors (-): bestatin (strong inhibition); EDTA; Fe2+; HgCl2; Mg2+; no inhibition by nitriloacetic acid; Zn2+
Localisation: membrane (glycosylated enzyme form); Ape2 activity is found in allphases of growth; periplasmic space (glycosylated enzyme form)
Post-translational modification: glycoprotein (the enzyme exists in a glycosylated and an unglycosylated form, which are both catalytically active); no glycoprotein (the enzyme exists in a glycosylated and an unglycosylated form, which are both catalytically active)
Subunits: monomer (1 * 97634, amino acid sequence calculation)
Molecular weight: 85000-90000 Da (unglycosylated active enzyme form, gel filtration); 97634 Da (1 * 97634, amino acid sequence calculation); 140000 Da (glycosylated active enzyme form, gel filtration)
pI: 5.7 (sequence calculation)
Cloning: gene APE2, DNA and amino acid sequence determination and analysis, genetic structure
Purification: native enzyme either 331fold by ammonium sulfate fractionation, heat precipitation, gel filtration, ion exchange and adsorption chromatography, or by a single step anion exchange chromatography process
Names used: Ape2 aminopeptidase; the enzyme belongs to the peptidase family M1

Suarez-Rendueles, P.; Bordallo, J.; Cueva, R. Aminopeptidase I (2004), Handbook of Proteolytic Enzymes (Barrett, J. ; Rawlings, N. D. ; Woessner, J. F. , eds), 1, 940-941.
Organisms: Saccharomyces cerevisiae
Protein: gene APE1
Substrates and products: L-Leu-4-nitroanilide + H2O -> L-Leu + 4-nitroaniline; the enzyme prefers substrates with N-terminal leucine or another hydrophobic amino acid residue, and is less active with Gly or charged amino acids at the P1 position
Metals and ions: Cl- (specific, strong activation); Zn2+ (specific, strong activation, 2 mol per mol of enzyme)
Localisation: cytosol (the zymogen remains in the cytoplasm and does not enter the secretory pathway); vacuole (the precursor enzyme is transported into the vacuole via the non-classic Cvt pathway by cytoplasmic double-membrane vesicles, which fuse with the vacuole releasing a single-membrane autophagic body into the vacuolar lumen where it is proteolytically maturated, overview)
Post-translational modification: the zymogen is unglycosylated; proteolytic modification (the inactive zymogen is activated by cleavage through cerevisin in a PEP4-dependent manner)
Variants: a mutant enzyme is defective in autophagocytosis and vacuole biogenesis
Subunits: dodecamer (12 * 53000, active enzyme); dimeric and hexameric enzyme forms are inactive
Molecular weight: 53000 Da (12 * 53000, active enzyme); 640000 Da
pI: 4.7
Cloning: gene APE1, DNA and amino acid sequence determination and analysis, transcription is regulated by growth phase and by carbon source
Names used: aminopeptidase I; Aminopeptidase III; aminopeptidase IV; Aminopeptidase yscI; LAP IV; the enzyme belongs to the peptidase family M18

Motoshima, H.; Kaminogawa, S. Bacillus aminopeptidase I (2004), Handbook of Proteolytic Enzymes (Barrett, J. ; Rawlings, N. D. ; Woessner, J. F. , eds), 1, 968-970.
Organisms: Geobacillus stearothermophilus
Substrates and products: Gly-Leu-Tyr + H2O -> Gly + Leu-Tyr; L-Leu-4-nitroanilide + H2O -> L-Leu + 4-nitroaniline (substrate of the alpha-subunit, but not of the beta-subunit); the alpha-subunits hydrolyzes peptides with neutral N-terminal amino acids while the beta-subunit acts on peptides with acidic N-terminal Glu or Asp residues
Metals and ions: Co2+ (binding results in much higher activity compared to Zn2+, Co2+ or Zn2+ is required for maximal activity, metallopeptidase); Zn2+ (binding results in much lower activity compared to Co2+, very tight binding, Co2+ or Zn2+ is required for maximal activity, metallopeptidase)
Activators (+): tert-butanol (20% activation at 10% at 20-90°C)
Inhibitors (-): EDTA (10 mM, no inhibition at pH 8.1, but conversion into the apoenzyme at pH 6.0); Urea (at 8 M, inhibition of 7% of the enzyme activity with Gly-Leu-Tyr, but 75% of the activity with L-Leu-4-nitroanilide)
Localisation: membrane (the enzyme exists in a membrane and a soluble variant with slightly differing substrate specificities and thermostabilities); soluble (the enzyme exists in a membrane and a soluble variant with slightly differing substrate specificities and thermostabilities)
Subunits: dodecamer (12 * 36500, heterododecamer with two types of subunits with similar MW, the enzyme shows different hybrid types, overview, the enzymatic activity of the alpha-subunit differs from that of the beta-subunit)
Molecular weight: 36500 Da (12 * 36500, heterododecamer with two types of subunits with similar MW, the enzyme shows different hybrid types, overview, the enzymatic activity of the alpha-subunit differs from that of the beta-subunit); 400000 Da (sedimentation equilibrium centrifugation analysis)
pH optimum: 7.5-8 (with substrate L-Leu-4-nitroanilide); 9.2-9.5 (with substrate Gly-Leu-Tyr)
Temperature optimum: 65 °C (with substrate Gly-Leu-Tyr); 90 °C (with substrate L-Leu-4-nitroanilide)
Thermal stability: the apo- and cobalt-free enzyme is thermolabile; 80 °C (loss of 20% activity within 30 min, stable for several hours)
Purification: native enzyme 19fold
Names used: API; Bacillus aminopeptidase I; the enzyme belongs to the peptidase family M42; thermophilic aminopeptidase

Byun, T.; Kofod, L.; Blinkovsky, A.; J. Agric. Food Chem. 49, 2061-2063 (2001) Synergistic action of an X-prolyl dipeptidyl aminopeptidase and a non-specific aminopeptidase in protein hydrolysis
Organisms: Aspergillus oryzae
Substrates and products: GDRIYVH + H2O -> ?; no activity with the peptide APGDRIYVHPF, the enzyme does not cleave Xaa-Pro bonds, peptide APGDRIYVHPF as well as proteins casein, soy, and gluten are completely hydrolyzed when the enzyme is accompanied by X-prolyl dipeptidyl aminopeptidase and subtilisin, respectively, overview
pH optimum: 7.5 (assay at)
Temperature optimum: 22 °C (assay at room temprature)
Names used: AP; non-specific monoaminopeptidase

Noguchi, Y.; Nagata, H.; Koganei, H.; Kodera, Y.; Hiroto, M.; Nishimura, H.; Inada, Y.; Matsushima, A. Isolation and characterization of aminopeptidase (Jc-peptidase) from Japanese cedar pollen (Cryptomeria japonica) (2002), J. Agric. Food Chem., 50, 3540-3543.
Organisms: Cryptomeria japonica
Substrates and products: L-Leu-7-amido-4-methylcoumarin + H2O -> L-Leu + 7-amino-4-methylcoumarin; L-Met-7-amido-4-methylcoumarin + H2O -> L-Met + 7-amino-4-methylcoumarin (no activity with Z-Met-7-amido-4-methylcoumarin); L-Phe-7-amido-4-methylcoumarin + H2O -> L-Phe + 7-amino-4-methylcoumarin; L-Tyr-7-amido-4-methylcoumarin + H2O -> L-Tyr + 7-amino-4-methylcoumarin; substrate specificity, overview, no activity with L-Arg-7-amido-4-methylcoumarin and L-Glu-7-amido-4-methylcoumarin
Inhibitors (-): amastatin; bestatin (i.e. [(2S,3R)-3-amino-2-hydroxy-4-phenylbutanoyl-L-valyl]-L-leucine); leuhistin, arphamenine A and B, and actinonin are poor inhibitors; phebestin (i.e. [(2S,3R)-3-amino-2-hydroxy-4-phenylbutanoyl-L-valyl]-L-phenylalanine)
Ki: 0.047 mM for phebestin (pH 7.3, 37°C); 0.11 mM for bestatin (pH 7.3, 37°C)
Specific activity: 6.7 µmol/min/mg (purified enzyme)
Source tissue: pollen
Subunits: monomer (1 * 42000, SDS-PAGE)
Molecular weight: 42000 Da (1 * 42000, SDS-PAGE); 43000 Da (gel filtration)
pH optimum: 7.3
Temperature optimum: 37 °C (assay at)
Storage: 4°C, aqueous enzyme solution, in presence of Brij 35, pH 6.0-9.0, stable for a few days
Purification: native enzyme 96fold from pollen by a seven-step procedure comprising ammonium sulfate fractionation, 2 steps of anion exchange chromatography, gel filtration, and hydrophobic interaction chromatography
Names used: Jc-peptidase

Nagata, H.; Takei, T.; Kojima, R.; Kodera, Y.; Nishimura, H.; Inada, Y.; Matsushima, A. Characteristics of an aminopeptidase from Japanese cedar (Cryptomeria japonica) pollen (2005), J. Agric. Food Chem., 53, 5445-5448.
Organisms: Cryptomeria japonica
Substrates and products: L-Arg-L-Phe + H2O -> L-Arg + L-Phe; L-Leu-L-Phe + H2O -> L-Leu + L-Phe; L-Met-L-Phe + H2O -> L-Met + L-Phe; L-Phe-7-amido-4-methylcoumarin + H2O -> L-Phe + 7-amino-4-methylcoumarin; L-Phe-L-Ala + H2O -> L-Phe + L-Ala; L-Phe-L-Arg + H2O -> L-Phe + L-Arg; L-Phe-L-Ile + H2O -> L-Phe + L-Ile; L-Phe-L-Leu + H2O -> L-Phe + L-Leu; L-Phe-L-Met + H2O -> L-Phe + L-Met; L-Phe-L-Met-D-Arg-L-Phe-NH2 + H2O -> L-Phe + L-Phe-L-Met-D-Arg-NH2; L-Phe-L-Met-L-Arg-L-Phe-NH2 + H2O -> L-Phe + L-Phe-L-Met-L-Arg-NH2 (bioactive molluscan cardioexcitatory neuropeptide); L-Phe-L-Phe + H2O -> L-Phe + L-Phe (best substrate); L-Phe-L-Trp + H2O -> L-Phe + L-Trp; L-Phe-L-Tyr + H2O -> L-Phe + L-Tyr; L-Tyr-L-Phe + H2O -> L-Tyr + L-Phe; substrate specificity, overview, no activity with dipeptides D-Phe-D-Phe, Ala-Phe, Asp-Phe, and Pro-Phe, Phe-Gly, Phe-Asp, Phe-Glu, Phe-Val, Phe-Pro, and Phe-Ser, overview
Metals and ions: the enzyme is a metallopeptidase
Inhibitors (-): Co2+; Cu2+ (noncompetitive); EDTA; no or poor inhibition by Mn2+, Mg2+, and Ca2+; Zn2+ (competitive)
Ki: 0.02 mM for Zn2+ (pH 7.5, 37°C)
Specific activity: 2.6 µmol/min/mg (substrate L-Phe-L-Phe)
Source tissue: pollen
pH optimum: 7.3
Temperature optimum: 37 °C (assay at)
Names used: Jc-peptidase; LAP; leucine aminopeptidase

Andrei-Selmer, C.; Knuppel, A.; Satyanarayana, C.; Heese, C.; Schu, P.V. A new class of mutants deficient in dodecamerization of aminopeptidase 1 and vacuolar transport (2001), J. Biol. Chem., 276, 11606-11614.
Organisms: Saccharomyces cerevisiae
Localisation: cytosol (precursor protein of the enzyme); vacuole (the precursor enzyme is transported into the vacuole via the non-classic Cvt pathway by cytoplasmic double-membrane vesicles, which fuse with the vacuole releasing a single-membrane autophagic body into the vacuolar lumen where it is proteolytically maturated, overview)
Post-translational modification: proteolytic modification (maturation of the cytosolic precursor protein to the mature enzyme in the vacuolar lumen)
Variants: isolation and/or construction of mutant enzymes defective in autophagocytosis and vacuole biogenesis, the mutant enzyme accumulates in the Cvt vesicles of the secretory pathway in non-native conformation, overview
Subunits: dodecamer (homododecamer)
Cloning: gene APE1, DNA and amino acid sequence determination and analysis, single copy gene, expression of wild-type and mutant precursor enzymes in yeast
Purification: recombinant wild-type and mutant precursor enzymes
Names used: aminopeptidase 1; APE1; pApe1p; vacuolar aminopeptidase 1

Desimone, M.; Kruger, M.; Wessel, T.; Wehofsky, M.; Hoffmann, R.; Wagner, E. Purification and characterization of an aminopeptidase from the chloroplast stroma of barley leaves by chromatographic and electrophoretic methods (2000), J. Chromatogr. B, 737, 285-293.
Organisms: Hordeum vulgare
Substrates and products: Gly-4-nitroanilide + H2O -> Gly + 4-nitroaniline; L-Ala-4-nitroanilide + H2O -> L-Ala + 4-nitroaniline; L-Arg-4-nitroanilide + H2O -> L-Arg + 4-nitroaniline; L-Leu-4-nitroanilide + H2O -> L-Leu + 4-nitroaniline; L-Lys-4-nitroanilide + H2O -> L-Lys + 4-nitroaniline; L-Met-4-nitroanilide + H2O -> L-Met + 4-nitroaniline
Metals and ions: metallopeptidase
Inhibitors (-): 1,10-phenanthroline (complete inhibition); amastatin (strong inhibition); bestatin (strong inhibition)
Localisation: chloroplast stroma
Source tissue: leaf
Subunits: monomer (1 * 84000, SDS-PAGE)
Molecular weight: 84000 Da (1 * 84000, SDS-PAGE); 93000 Da (gel filtration)
Purification: native soluble enzyme from chloroplast stroma to homogeneity by chlorplast preparation, ammonium sulfate fractionation, hydrophobic interaction chromatography, gel filtration, and ion exchange chromatography

Millership, J.J.; Chappell, C.; Okhuysen, P.C.; Snowden, K.F. Characterization of aminopeptidase activity from three species of microsporidia: Encephalitozoon cuniculi, Encephalitozoon hellem, and Vittaforma corneae (2002), J. Parasitol., 88, 843-848.
Organisms: Encephalitozoon cuniculi, Encephalitozoon hellem
Substrates and products: L-Ala-7-amido-4-methylcoumarin + H2O -> L-Ala + 7-amino-4-methylcoumarin [Encephalitozoon cuniculi, Encephalitozoon hellem]; L-Arg-7-amido-4-methylcoumarin + H2O -> L-Arg + 7-amino-4-methylcoumarin [Encephalitozoon cuniculi, Encephalitozoon hellem]; L-Leu-7-amido-4-methylcoumarin + H2O -> L-Leu + 7-amino-4-methylcoumarin (best substrate) [Encephalitozoon cuniculi, Encephalitozoon hellem]; L-Met-7-amido-4-methylcoumarin + H2O -> L-Met + 7-amino-4-methylcoumarin (no activity with Z-Met-7-amido-4-methylcoumarin) [Encephalitozoon cuniculi, Encephalitozoon hellem]; L-Phe-7-amido-4-methylcoumarin + H2O -> L-Phe + 7-amino-4-methylcoumarin (low activity) [Encephalitozoon cuniculi, Encephalitozoon hellem]
Metals and ions: metallopeptidase [Encephalitozoon cuniculi, Encephalitozoon hellem]
Inhibitors (-): 1,10-phenanthroline (86.3% inhibition at 5 mM) [Encephalitozoon cuniculi]; 1,10-phenanthroline (87.8% inhibition at 5 mM) [Encephalitozoon hellem]; bestatin (92.5% inhibition at 0.3 mM) [Encephalitozoon cuniculi]; bestatin (87.0% inhibition at 0.3 mM) [Encephalitozoon hellem]; no inhibition by epibestatin, and by E64, chymostatin, leupeptin, and antipain [Encephalitozoon cuniculi, Encephalitozoon hellem]; nitrobestatin (95.1% inhibition at 0.133 mM) [Encephalitozoon cuniculi]
Localisation: cytosol [Encephalitozoon cuniculi, Encephalitozoon hellem]
Source tissue: spore [Encephalitozoon cuniculi, Encephalitozoon hellem]
Molecular weight: 72000 Da (native PAGE) [Encephalitozoon hellem]; 74000 Da (native PAGE) [Encephalitozoon cuniculi]
Temperature optimum: 37 °C (assay at) [Encephalitozoon cuniculi, Encephalitozoon hellem]
Purification: partially, preparation of spores and subcellular fractionation [Encephalitozoon cuniculi, Encephalitozoon hellem]

Hammer, G.E.; Gonzalez, F.; Champsaur, M.; Cado, D.; Shastri, N. The aminopeptidase ERAAP shapes the peptide repertoire displayed by major histocompatibility complex class I molecules (2006), Nat. Immunol., 7, 103-112.
Organisms: Mus musculus
Natural substrates and products: ERAAP shapes the peptide repertoire displayed by major histocompatibility complex class I molecules, overview, loss of enzyme results in disruption of generation of naturally processed peptides in the endoplasmic reticulum, decreased stability of peptide-MHC class I complexes, and diminished CD8+ T cell responses
Localisation: endoplasmic reticulum
Source tissue: fibroblast
Variants: generation of ERAAP-deficient mutant mice of strain 129/J by gene excision, the mutants show reduced and altered MHC class I molecules
Names used: ER aminopeptidase associated with antigen processing; ERAAP

Chang, S.C.; Momburg, F.; Bhutani, N.; Goldberg, A.L. The ER aminopeptidase, ERAP1, trims precursors to lengths of MHC class I peptides by a molecular ruler mechanism (2005), Proc. Natl. Acad. Sci. USA, 102, 17107-17112.
Organisms: Sus scrofa
Protein: isozyme ERAP1 and ERAP2
Natural substrates and products: the endoplasmic reticulum enzyme ERAP1 trims precursors to lengths of MHC class I peptides by a 'molecular ruler' mechanism, overview, the enzyme is important in antigen presentation, overview
Substrates and products: AAEAAG-NH2 + H2O -> L-Ala + AEAAG-NH2; AAVVAAG-NH2 + H2O -> L-Ala + AVVAAG-NH2; AEAA-NH2 + H2O -> L-Ala + EAA-NH2; AYWANATRSG-D-Ala + H2O -> L-Ala + AYWANATRSG-D-Ala; AYWANATRSGA + H2O -> L-Ala + YWANATRSGA (high activity compared to other peptide substrates); EAA-NH2 + H2O -> L-Glu + AA-NH2; EFAPGNYPAD + H2O -> L-Glu + FAPGNYPAD (low activity compared to other peptide substrates); EFAPGNYPAK + H2O -> L-Glu + FAPGNYPAK (low activity compared to other peptide substrates); EFAPGNYPAL + H2O -> L-Glu + FAPGNYPAL (high activity compared to other peptide substrates); L-amino acid peptide substrate specificity and strongly preferred chain length of 9-16 residues of isozyme ERAP1, overview, no activity with N-acetylQLESIINFEKL; QLESIINFEK + H2O -> L-Gln + LESIINFEK (low activity compared to other peptide substrates); QLESIINFEKA + H2O -> L-Gln + LESIINFEKA (high activity compared to other peptide substrates); QLESIINFEKD + H2O -> L-Gln + LESIINFEKD (low activity compared to other peptide substrates); QLESIINFEKK + H2O -> L-Gln + LESIINFEKK (low activity compared to other peptide substrates); QLESIINFEKL + H2O -> L-Gln + LESIINFEKL (best peptide substrate); QLESIINFEKL-amide + H2O -> L-Gln + LESIINFEKL-amide (high activity compared to other peptide substrates); QLESIINFEKR + H2O -> L-Gln + LESIINFEKR (low activity compared to other peptide substrates); QLESIINFEKY + H2O -> L-Gln + LESIINFEKY (high activity compared to other peptide substrates); QLESIINFELK + H2O -> L-Gln + LESIINFELK; SIINFEKL + H2O -> L-Ser + IINFEKL; TTQRTRALV-NH2 + H2O -> L-Thr + TQRTRALV-NH2
KM: kinetics of peptide trimming, overview; 0.09 mM for AYWANATRSGA (pH 7.5, 37°C); 0.111 mM for QLESIINFEKY (pH 7.5, 37°C); 0.124 mM for QLESIINFEKL (pH 7.5, 37°C); 0.124 mM for QLESIINFEKA (pH 7.5, 37°C); 0.138 mM for QLESIINFEKL-amide (pH 7.5, 37°C); 0.148 mM for EFAPGNYPAL (pH 7.5, 37°C); 0.253 mM for AYWANATRSG-D-Ala (pH 7.5, 37°C); 0.7 mM for QLESIINFEKD (pH 7.5, 37°C); 0.8 mM for QLESIINFEKK (pH 7.5, 37°C); 0.91 mM for QLESIINFEKR (pH 7.5, 37°C); 1.325 mM for EFAPGNYPAD (pH 7.5, 37°C); 1.5 mM for EFAPGNYPAK (pH 7.5, 37°C)
Localisation: endoplasmic reticulum (isozymes ERAP1 and ERAP2)
Source tissue: commercial preparation (from kidney, isozyme ERAP1); kidney (isozyme ERAP1)
pH optimum: 7.5 (assay at)
Temperature optimum: 37 °C (assay at)
Purification: further purification of commercial kidney enzyme preparation by affinity and hydrophobic interaction chromatography
Names used: aminopeptidase I; ER aminopeptidase; ERAP1; leucine aminopeptidase

York, I.A.; Brehm, M.A.; Zendzian, S.; Towne, C.F.; Rock, K.L. Endoplasmic reticulum aminopeptidase 1 (ERAP1) trims MHC class I-presented peptides in vivo and plays an important role in immunodominance (2006), Proc. Natl. Acad. Sci. USA, 103, 9202-9207.
Organisms: Mus musculus
Protein: C57/BL6 mice, isozyme ERAP1
Natural substrates and products: ERAP1 trims MHC class I-presented peptides in vivo and plays an important role in immunodominance, overview
Localisation: endoplasmic reticulum
Source tissue: fibroblast; splenocyte
Variants: generation of ERAP1-knockout mice, which show a shift in the hierarchy of immunodominance in viral infections, even when the responding T-cells have the same T-cell receptor repertoire, mutant immunodominance hierarchy: GP276, NP396, GP33, GP34, GP118, NP205, CD8+ T-cell responses to viral epitopes are altered in transgenic mice, overview
Names used: endoplasmic reticulum aminopeptidase 1; ER aminopeptidase 1; ERAP1

Adachi, W.; Suzuki, N.N.; Fujioka, Y.; Suzuki, K.; Ohsumi, Y.; Inagaki, F. Crystallization of Saccharomyces cerevisiae aminopeptidase 1, the major cargo protein of the Cvt pathway (2007), Acta Crystallogr. Sect. F, 63, 200-203.
Organisms: Saccharomyces cerevisiae
Localisation: vacuole
Subunits: dodecamer (x-ray crystallography)
Molecular weight: 400000 Da (beyond 400000 Da, gel filtration)
Crystal structure: sitting drop vapour diffusion method with 0.1 M Tris-HCl pH 6.5, 30% polyethylene glycol 400, 0.1 M MgCl2 and 1.1 M NaCl
Cloning: expressed in Escherichia coli BL21(DE3) cells
Purification: glutathione Sepharose 4B column chromatography, Superdex 200 gel filtration, Superdex 75 gel filtration, and Resource RPC column chromatography
Names used: aminopeptidase 1; APE1

Tishinov, K.; Nedkov, P. Isolation and characterization of an aminopeptidase from sunflower seeds (2007), C. R. Acad. Bulg. Sci., 60, 1007-1010.
Organisms: Helianthus annuus
Source tissue: seed
Molecular weight: 60000 Da (SDS-PAGE)
Organic solvents: Glycerol (effectively stabilized in 50% glycerol at -10°C and below)
Purification: ammonium sulfate precipitation, ion-exchange chromatography and gel filtration
Names used: aminopeptidase (I)

Cortes, L.; Carvalho, A.L.; Todo-Bom, A.; Faro, C.; Pires, E.; Verissimo, P.; J. Allergy Clin. Immunol. 118, 878-884 (2006) Purification of a novel aminopeptidase from the pollen of Parietaria judaica that alters epithelial integrity and degrades neuropeptides
Organisms: Parietaria judaica
Substrates and products: DRVYIHPFHL + H2O -> L-Asp + L-Arg + VYIHPFHL (angiotensin I); E-cadherin + H2O -> ?; HSDAVFTDNYTRLRKQMAVKKYLNSILN + H2O -> His + SDAVFTDNYTRLRKQM + AVKKYLN + SILN (protein VIP); L-Ala-p-nitroanilide + H2O -> L-Ala + p-nitroaniline (preferred substrate); L-Arg-p-nitroanilide + H2O -> L-Arg + p-nitroaniline; L-Val-p-nitroanilide, L-Leu-p-nitroanilide, L-Ala-Ala-Ala-p-nitroanilide, N-succinyl-Ala-Ala-Val-p-nitroanilide, N-succinyl-Ala-Ala-Pro-Phe-p-nitroanilide, benzoyl-Phe-Val-Arg-p-nitroanilide, and benzoyl-Arg-p-nitroanilide are no substrates; occludin + H2O -> ?; RPKPQQFFGLM + H2O -> RPKPQ + QFF + GLM (substance P); RPPGFSPFR + H2O -> Arg + PPGF + SPFR (bradykinin)
Inhibitors (-): 1,10-phenanthroline (3% residual activity at 10 mM); amastatin (1.5% residual activity at 0.01 mM); bestatin (2% residual activity at 0.01 mM); Ca2+ (76% residual activity at 1 mM); chymostatin (39% residual activity at 0.1 mM); EDTA (1.5% residual activity at 5 mM); Mg2+ (71% residual activity at 1 mM); Mn2+ (complete inhibition at 1 mM); not inhibited by pepstatin, L-trans-epoxysuccinyl-leucylamide-(4-guanidino)-butane, alpha1-antitrypsin inhibitor or aprotinin; N-p-tosyl-L-lysine chloromethyl ketone (64% residual activity at 0.1 mM); N-p-tosyl-L-phenylalanine chloromethyl ketone (8% residual activity at 0.1 mM); Phenylmethylsulfonylfluoride (6% residual activity at 1 mM); Zn2+ (2% residual activity at 1 mM)
KM: 0.4 mM for L-Ala-p-nitroanilide (in 50 mM Tris-HCl, pH 8.1, at 30°C)
Specific activity: 0.16 µmol/min/mg (pollen extract, in 50 mM Tris-HCl, pH 8.1, at 30°C); 4.88 µmol/min/mg (after 30.5fold purification, in 50 mM Tris-HCl, pH 8.1, at 30°C)
Source tissue: pollen
Molecular weight: 98000 Da (SDS-PAGE)
pH optimum: 9
Temperature optimum: 40 °C
pH stability: 7.5-9
Thermal stability: 25-60 °C (40% activity at 25°C, no activity above 60°C)
Purification: DEAE-Sephacel column chromatography, ammonium sulfate precipitation, Superdex 200 gel filtration, HiTrap Q column chromatography, and arginine-Sepharose column chromatography
Names used: Pj-peptidase

Chen, S.; Marino, T.; Fang, W.; Russo, N.; Himo, F. Peptide hydrolysis by the binuclear zinc enzyme aminopeptidase from Aeromonas proteolytica: A density functional theory study (2008), J. Phys. Chem. B, 112, 2494-2500.
Organisms: Vibrio proteolyticus
Metals and ions: Zn2+ binuclear zinc enzyme
Names used: AAP

Schu, P. Aminopeptidase I enzymatic activity (2008), Methods Enzymol., 451, 67-78.
Organisms: Saccharomyces cerevisiae
Substrates and products: Leu-4-nitroanilide + H2O -> Leu + 4-nitroaniline (best substrate); Leu-beta-naphthylamide + H2O -> Leu + beta-naphthylamine
Metals and ions: Zn2+ (zinc metalloproteinase which is activated by 1 mM Zn2+, zinc is part of the active center polarizing the water molecule, which hydrolyzes the peptide bond)
Localisation: vacuole
Subunits: homododecamer (12 * 50000, the active enzyme is a homododecameric complex of about 600 kDa, and dissociation into two hexamers leads to loss of enzymatic activity)
Molecular weight: 50000 Da (12 * 50000, the active enzyme is a homododecameric complex of about 600 kDa, and dissociation into two hexamers leads to loss of enzymatic activity)
Names used: aminopeptidase I; APE1; LAP4; leucine-aminopeptidase; YKL103C; yscI

Evnouchidou, I.; Berardi, M.J.; Stratikos, E. A continuous fluorigenic assay for the measurement of the activity of endoplasmic reticulum aminopeptidase 1: competition kinetics as a tool for enzyme specificity investigation (2009), Anal. Biochem., 395, 33-40.
Organisms: Homo sapiens
Natural substrates and products: ERAP1 trims a large variety of long peptide sequences efficiently, and its activity drops dramatically for peptides shorter than eight or nine amino acids, the enzyme efficiently excises virtually any amino acid in the context of a larger peptide, ERAP1 has broad N-terminal specificity due to strong preferences for residues downstream in the peptide-substrate sequence
Substrates and products: WEVYEKCALK + H2O -> L-Trp + EVYEKCALK; WRVYEKCALK + H2O -> L-Trp + RVYEKCALK; WRVYEKMALKC + H2O -> L-Trp + RVYEKMALKC
Inhibitors (-): amastatin (about 50% inhibition at 0.1 mM); leucinethiol (about 80% inhibition at 0.1 mM)
KM: 0.075 mM for WRVYEKCALK (at 37°C); 0.328 mM for WEVYEKCALK (at 37°C)
Cloning: expressed in insect cells driven by a baculoviral vector
Purification: Ni-NTA column chromatography, MonoQ column chromatography, and Superdex S200 gel filtration
Names used: endoplasmic reticulum aminopeptidase 1; endoplasmic reticulum aminopeptidase associated with antigen presentation; ERAAP; ERAP1

Tsui, F.W.; Haroon, N.; Reveille, J.D.; Rahman, P.; Chiu, B.; Tsui, H.W.; Inman, R.D. Association of an ERAP1 ERAP2 haplotype with familial ankylosing spondylitis (2010), Ann. Rheum. Dis., 69, 733-736.
Organisms: Homo sapiens
Application: medicine (a haplotype in the ERAP1 and ERAP2 locus (rs27044[G] rs30187[T] rs2549782[T]) is significantly associated with ankylosing spondylitis. ERAP1 single nucleotide polymorphism rs30187[T] is associated with ankylosing spondylitis)
Names used: endoplasmic reticulum aminopeptidase 1; ERAP1

Maksymowych, W.P.; Inman, R.D.; Gladman, D.D.; Reeve, J.P.; Pope, A.; Rahman, P. Association of a specific ERAP1/ARTS1 haplotype with disease susceptibility in ankylosing spondylitis (2009), Arthritis Rheum., 60, 1317-1323.
Organisms: Homo sapiens
Application: medicine (the specific ERAP1 haplotype, rs27044/10050860/30187-CCT is strongly associated with increased risk of ankylosing spondylitis, while a second specific ERAP1 haplotype, rs30187/26618/26653-CTG, reduces the disease risk)
Names used: endoplasmic reticulum aminopeptidase; ERAP1